Pathway: molybdopterin biosynthesis
Organism: Staphylococcus aureus (strain USA300)

Class: Cofactor biosynthesis

Member: GTP 3',8-cyclase, gene moaA (SAUSA300_2219), UniProt Q2FEM4, EC 4.1.99.22
  GTP + AH2 + S-adenosyl-L-methionine = (8S)-3',8-cyclo-7,8-dihydroguanosine 5'-triphosphate + 5'-deoxyadenosine + L-methionine + A + H(+) [RHEA:49576]
  Cofactors: [4Fe-4S] cluster
  Function: Catalyzes the cyclization of GTP to (8S)-3',8-cyclo-7,8-dihydroguanosine 5'-triphosphate.
  Evidence for the pathway: by sequence model
Member: Cyclic pyranopterin monophosphate synthase, gene moaC (SAUSA300_2225), UniProt Q2FEL8, EC 4.6.1.17
  (8S)-3',8-cyclo-7,8-dihydroguanosine 5'-triphosphate = cyclic pyranopterin phosphate + diphosphate [RHEA:49580]
  Function: Catalyzes the conversion of (8S)-3',8-cyclo-7,8-dihydroguanosine 5'-triphosphate to cyclic pyranopterin monophosphate (cPMP).
  Evidence for the pathway: by sequence model
